Compound: N-Acetyl-D-glutamate
KEGG compound C22611
Also called: N-Acetyl-D-glutamic acid

[Properties]
* Formula: C7H11NO5
* Exact mass: 189.0637
* Mol weight: 189.17

[Reactions]
* D-Glutamate + Acetyl-CoA <=> N-Acetyl-D-glutamate + CoA (R13096, EC 2.3.1.-)
* N-Acetyl-D-glutamate <=> N-Acetyl-L-glutamate (R13097, EC 5.1.1.25)

[Pathways]
* D-Amino acid metabolism (map00470)

[Cross-references]
* PubChem: 497619970
